MNXR170151: reaction in the MetaNetX namespace

Reaction: NADH + H(+) + 7-oxoglycolithocholate = glycochenodeoxycholate + NAD(+)
Mass and charge balanced.
Compounds:
- NADH (MNXM10; chebi:57945), C21H27N7O14P2, charge -2, SMILES NC(=O)C1=CN([C@@H]2O[C@H](COP(=O)([O-])OP(=O)([O-])OC[C@H]3O[C@@H](N4C=NC5=C4N=CN=C5N)[C@H](O)[C@@H]3O)[C@@H](O)[C@H]2O)C=CC1
- H(+) (MNXM1; mnx:PROTON), H, charge 1, SMILES [H+]
- 7-oxoglycolithocholate (MNXM745352; chebi:137818), C26H40NO5, charge -1, SMILES C[C@H](CCC(=O)NCC(=O)[O-])[C@H]1CC[C@H]2[C@@H]3C(=O)C[C@@H]4C[C@H](O)CC[C@]4(C)[C@H]3CC[C@]12C
- glycochenodeoxycholate (MNXM732862; chebi:36252), C26H42NO5, charge -1, SMILES C[C@H](CCC(=O)NCC(=O)[O-])[C@H]1CC[C@H]2[C@@H]3[C@H](O)C[C@@H]4C[C@H](O)CC[C@]4(C)[C@H]3CC[C@]12C
- NAD(+) (MNXM8; chebi:57540), C21H26N7O14P2, charge -1, SMILES NC(=O)C1=CC=C[N+]([C@@H]2O[C@H](COP(=O)([O-])OP(=O)([O-])OC[C@H]3O[C@@H](N4C=NC5=C4N=CN=C5N)[C@H](O)[C@@H]3O)[C@@H](O)[C@H]2O)=C1

The same reaction in each source database:
- Rhea 53844: glycochenodeoxycholate + NAD(+) = 7-oxoglycolithocholate + NADH + H(+)
